Atp5me (MGI:MGI:106636)
GO-CAM causal activity model. Organism: Mus musculus.

Other statements:
- Atp5me (located in mitochondrion) [high throughput direct assay: PMID 18614015]